Organism: Pseudomonas aeruginosa PAO1
Location: Periplasmic
General function: transport
Specific function: transporter activity

Protein: probable binding protein component of ABC transporter (PA5076)